GATAe
Drosophila melanogaster, DroID transcription factor to gene interactions

Targets from modENCODE-24-JAN-11 (677):
COX7B, Nmnat, Pglym78, S6KL, CG18536, Psa, CG9114, RpL8, Srp19, CG9399, Papst2, CG8668, Dso2, CG9752, CG10011, Atxn7, ave, CG5569, dlt, CG3253, CG7872, Drat, Orc6, EloB, CG6707,
lncRNA:CR32582, Trmt61, CG7945, shot, NTPase, CG15824, Daxx, Srp54k, CG17065, CG4004, CG7985, Srp9, mei-38, Rev1, pyd, FBgn0265434, Nak, DUBAI, mRpL18, CG2310, Mis12, msl-2, CG31635, Vps33B, Ctl2,
Alg9, CG5377, CG31717, Fcp3C, MRP, PPP4R2r, cpa, Lectin-galC1, chrb, AP-2alpha, Dic1, DIP2, PGAP3, CycG, CG4972, Slbp, Dhdds, larp, cerv, Fili, pic, Fkbp14, Cdc2rk, sordd1, Cat,
CBP, CG7849, RpL7A, Pep, TfIIA-L, CG34140, Alh, Taf13, Mob2, Nup98-96, PMCA, Rsbp15, CG31729, qm, Hmt4-20, CRIF, CG6791, RpL26, alien, Pgam5, fend, Pi3K68D, lig, CG9922, Lamtor1,
pug, Df31, CG4098, Moca-cyp, CG4281, CG12016, Hrs, CG9328, RpS14a, CG1648, Hel25E, Dlish, Nf1, Non2, CG42542, RasGAP1, RpL24, Hsepi, TyrRS, how, Sox102F, CG2017, CG11052, CG9953, scaf6,
CG5674, Arp10, CG5262, CG6610, CG9003, ND-B14.5B, Mcr, CG13893, Rbp9, lolal, CG12909, MESK2, CG3223, cv-2, Sgf11, pbl, Gmppa, pnt, Art3, vimar, Prim1, CenB1A, CG2641, ND-PDSW, Coq9,
N, ben, ph-d, nudE, CG44774, CG12991, Lon, RpS26, sn, TAF1C-like, CG42699, UGP, Ebp, Sirt2, SkpA, Set8, Nuf2, Ipk1, neur, CG3587, ND-MWFE, Arms, CG43658, CG4293, FBgn0259705,
CG31523, Pdrg1, Atpalpha, thr, Fer2LCH, rk, Rab7, mRpS17, FBgn0032915, klar, La, Ntf-2r, CG42246, spas, Chd1, Ipk2, RpL22, wls, SMC5, Lk6, ATPCL, CG6583, CG30287, Rtnl1, CG7988,
Clp, Deaf1, Adck5, zld, Pfrx, ctrip, CG32202, spn-A, Caper, FBgn0261593, CG13551, CG42239, CG12713, EMC10, DnaJ-60, Phs, CG6891, CG31908, FBgn0035411, trus, CG10479, Pex13, TBPH, CG18273, FBgn0259704,
CG18661, Dg, CG3857, FBgn0031842, Spn, mus301, CG3631, coro, msk, l(3)psg2, CG5641, PCNA2, FBgn0035416, CG14207, CG5916, Rab8, CG17078, Tango6, CG7950, vers, eIF4G2, Naxe, CG32176, Exo84, Art4,
MAPk-Ak2, B-H1, CG4502, CG3907, CG12974, Rab4, CG10214, RhoU, CG10366, Usp15-31, BCAS2, CG6073, CG11596, pim, FBgn0261241, shg, dco, CG17597, RpL37A, SREBP, CG12659, Hsp60A, cold, Nop17l, CG12301,
eEF2, Polr1D, CG7655, Fer1HCH, Tmep, SLIRP2, kibra, CG31626, Agpat4, PIG-T, RpS9, FBgn0031912, CG12684, Lztr1, eIF3c, CG30392, Gen, comm2, abs, ida, CG30373, Mef2, Caf1-55, Bsg, CG2887,
stx, FBgn0019948, Su(var)2-10, CG4942, CG3655, CG11560, Vinc, Graf, Rpp14a, CG10347, bonsai, PGAP2, Polr2M, Nop60B, Surf6, CG6664, Arf1, Rpn2, Rassf, Taz, BORCS6, Bet5, CCT5, CG6923, CG3281,
brat, ClpX, CG14186, Tmem131, NFAT, Mkk4, TppII, RpL13A, pcm, CG9776, Magi, Coq4, GlcAT-P, AMPdeam, CG2059, Mkp, rpr, Dpm2, CG30496, robo1, mthl1, Kap-alpha3, lin, ss, Ctr1A,
PH4alphaEFB, RpL4, CG8642, Rheb, mrn, Spf30, CG11151, Chc, CG8176, NHP2, Hph, Tmem18, nesd, FBgn0033466, CG14683, Gclm, uzip, CG15892, wac, Sec3, Cdc37, CG5902, bves, Mic26-27, phol,
Dredd, fs(2)ltoPP43, HDAC6, rpk, CG18508, CG5250, ssx, lili, Cpes, Kaz, mRpL35, CG5245, btn, Su(var)3-7, sesB, MED30, Ravus, dx, Hr39, aurA, Act42A, RYBP, sol, Aldh-III, sun,
Dph4, CG3036, Srp14, Ogg1, CG34316, mRpL34, bif, CG42637, CG30065, Usp39, ND-18, SdhA, Mrtf, Acbp1, Wnt5, pll, PolrMT, CG14693, DCTN5-p25, Prx2, Btk, htk, Rga, CG33703, Piezo,
Camp, CkIalpha, mRpL3, frc, CG7255, mid, Rab30, pasi2, Pex14, pcs, Rpp14b, fsd, CG17625, kra, net, CG4049, Vps2, CG31125, mRpS18C, CG17977, APC4, cue, CG8312, ATP7, CG15535,
Fur2, RhoGAP54D, PIG-F, alpha-Spec, CG13295, I-2, lilli, pzg, boi, Mapmodulin, RpL37-1, CG9536, CG11403, msl-1, Rs1, CG32276, eIF1A, CG33111, Cdk9, Spec2, spdi, CG9257, CG10898, Mtch, toc,
puml, wech, CSN6, CG5445, bocks, Dronc, Vha14-1, CG14339, Dlip2, Arf6, CG3156, RtGEF, Khc-73, CG1440, HtrA2, CG3552, Rpn6, Vps26, CG5439, CG8298, FBgn0013984, Pask, Svip, hzg, SNF4Agamma,
Pih1D1, Pdcd4, CG7728, rho-7, CG6685, CG14966, Crag, Prosap, Pak, Bub3, CtsB, eIF3l, insc, CG34228, CG12920, CG8128, amrt, PyK, ThrRS, CG33158, hyx, E(var)3-9, Pex16, ex, Vps39,
mus81, Use1, Sfmbt, dnc, CG8569, CG9406, FBgn0037010, Det, Pli, CG3700, ND-15, Paip2, hid, nonC, ArgRS, lace, mAcon1, rin, Setx, Nubp2, ssh, CG7841, CG6961, Ten-m, spag,
ras, Xxylt, SNRPG, CG10375, CG31344, Grip75, FBgn0259700, CG7083, Sec61alpha, Jon66Ci, m-cup, Xrp1, TrpRS, Med, Arp3, CG17002, Fur1, Jupiter, Miro, CG42671, CRMP, Pgi, RpL34a, Muc14A, Gyc76C,
MME1, Nepl8, CG4360, Itpr, CG15891, Pus10, smo, PRL-1, CG5567, CG10979, CG2931, CG5515, CG11906, sky, jar, AP-1gamma, Mer, CG8818, CG7139, shn, Baldspot, Cirl, RhoGAP92B, Oda, ScpX,
AGO2, CG3815, onecut, CG3420, Kpc1, TTLL12, z, Ppt1, Fibp, Zip99C, CG6695, CG3704, scyl, CG7183, Epp, FBgn0033059, Plod, Sgt1, PIG-C, CCT7, PSMG1, CG34033, CG8578, CG34150, Cap-D2,
CG10098, RNaseZ, CG4911, MED22, mRpL11, Rab27, Mitofilin, icln, Atu, Son, CG2691, Hsc70-4, snama, meigo, Efa6, Pino, Rbf, CG42568, mbc, CG11975, Lam, chn, Ankle2, bsk, Tsr1,
Miga, su(sable), sax, alt, CG11882, SdhC, CG13603, mRpS10, Noc3, ebi, bou, Ced-12, mRpS31, FBgn0004009, CG5355, FBgn0032679, yem, CG10053, t-cup, CG12375, tsh, ttv, HLH4C, hay, His3.3B,
CG10274, cert
